Reaction: 24 UDP + Anteisopentadecanoyllipoteichoic acid (n=24), linked, glucose substituted = 24 UDP-alpha-D-glucose + Anteisopentadecanoyllipoteichoic acid (n=24), linked, unsubstituted
Not balanced or not checked.
Compounds:
- UDP (MNXM1102128; chebi:58223), C9H11N2O12P2, charge -3, SMILES O=C1C=CN([C@@H]2O[C@H](COP(=O)([O-])OP(=O)([O-])[O-])[C@@H](O)[C@H]2O)C(=O)N1
- Anteisopentadecanoyllipoteichoic acid (n=24), linked, glucose substituted (MNXM8311; seedM:cpd15762)
- UDP-alpha-D-glucose (MNXM1364019; chebi:58885), C15H22N2O17P2, charge -2, SMILES O=C1C=CN([C@@H]2O[C@H](COP(=O)([O-])OP(=O)([O-])O[C@H]3O[C@H](CO)[C@@H](O)[C@H](O)[C@H]3O)[C@@H](O)[C@H]2O)C(=O)N1
- Anteisopentadecanoyllipoteichoic acid (n=24), linked, unsubstituted (MNXM5623; seedM:cpd15753)

The same reaction in each source database:
- ModelSEED: 24 UDP-glucose + Anteisopentadecanoyllipoteichoic acid (n=24), linked, unsubstituted = 24 UDP + Anteisopentadecanoyllipoteichoic acid (n=24), linked, glucose substituted

Names: anteisopentadecanoyl-lipoteichoic acid synthesis (n=24), linked, glucose substituted; poly(glycerol-phosphate) alpha-glucosyltransferase
EC numbers: 2.4.1.52 (poly(glycerol-phosphate) alpha-glucosyltransferase)
Source identifiers: ModelSEED rxn10305
MetaNetX MNXR144725
